Organism: Methanosarcina mazei (strain ATCC BAA-159 / DSM 3647 / Goe1 / Go1 / JCM 11833 / OCM 88) (Methanosarcina frisia)

Member: Trimethylamine methyltransferase MttB1, gene mttB1 (MM_1688/MM_1689), UniProt P58973, EC 2.1.1.250
  Co(I)-[trimethylamine-specific corrinoid protein] + trimethylamine + H(+) = methyl-Co(III)-[trimethylamine-specific corrinoid protein] + dimethylamine [RHEA:39287]
Member: Trimethylamine methyltransferase MttB2, gene mttB2 (MM_2048/MM_2049), UniProt P58974, EC 2.1.1.250
  Co(I)-[trimethylamine-specific corrinoid protein] + trimethylamine + H(+) = methyl-Co(III)-[trimethylamine-specific corrinoid protein] + dimethylamine [RHEA:39287]
  Function: Catalyzes the transfer of a methyl group from trimethylamine to the corrinoid cofactor of MttC.
Member: Trimethylamine corrinoid protein 1, gene mttC1 (MM_1690), UniProt P58982
  Function: Acts probably as a methyl group carrier between MttB and either MtbA or MtaA.
Member: Trimethylamine corrinoid protein 2, gene mttC2 (MM_2047), UniProt P58983
  Function: Acts probably as a methyl group carrier between MttB and either MtbA or MtaA.

Pathway: methanogenesis from trimethylamine (one-carbon metabolism) in Methanosarcina mazei (strain ATCC BAA-159 / DSM 3647 / Goe1 / Go1 / JCM 11833 / OCM 88) (Methanosarcina frisia).
